Hierarchy: Anatomical Therapeutic Chemical (ATC) Classification (part 10 of 15)
KEGG BRITE hierarchy br08303

## L ANTINEOPLASTIC AND IMMUNOMODULATING AGENTS
      L04AG14 Ublituximab
        D11243 Ublituximab (USAN/INN)
      L04AG15 Divozilimab
        D12747 Divozilimab (INN)
      L04AG17 Seniprutug
      L04AG18 Sibeprenlimab
        D12374 Sibeprenlimab (USAN/INN)
      L04AG19 Axatilimab
        D11952 Axatilimab (USAN/INN)
    L04AH Mammalian target of rapamycin (mTOR) kinase inhibitors
      L04AH01 Sirolimus
        D00753 Sirolimus (JAN/USAN/INN)
      L04AH02 Everolimus
        D02714 Everolimus (JAN/USAN/INN)
    L04AJ Complement inhibitors
      L04AJ01 Eculizumab
        D03940 Eculizumab (USAN/INN)
      L04AJ02 Ravulizumab
        D11054 Ravulizumab (USAN/INN)
      L04AJ03 Pegcetacoplan
        D11613 Pegcetacoplan (JAN/USAN/INN)
      L04AJ04 Sutimlimab
        D11530 Sutimlimab (USAN/INN)
      L04AJ05 Avacopan
        D11093 Avacopan (JAN/USAN/INN)
      L04AJ06 Zilucoplan [DG:DG03224]
        D12357 Zilucoplan (USAN/INN)
        D12356 Zilucoplan sodium (JAN)
      L04AJ07 Crovalimab
        D11696 Crovalimab (USAN/INN)
      L04AJ08 Iptacopan [DG:DG03207]
        D12251 Iptacopan (USAN/INN)
        D12252 Iptacopan hydrochloride (USAN)
      L04AJ09 Danicopan
        D11641 Danicopan (JAN/USAN/INN)
      L04AJ10 Vilobelimab
        D11838 Vilobelimab (USAN)
      L04AJ11 Pozelimab
        D11477 Pozelimab (USAN)
    L04AK Dihydroorotate dehydrogenase (DHODH) inhibitors
      L04AK01 Leflunomide
        D00749 Leflunomide (JAN/USP/INN)
      L04AK02 Teriflunomide
        D10172 Teriflunomide (USAN)
    L04AL Neonatal fragment crystallizable receptor (FcRn) inhibitors [DG:DG03388]
      L04AL01 Efgartigimod alfa
        D11876 Efgartigimod alfa (USAN/INN)
        D12684 Efgartigimod alfa and hyaluronidase
      L04AL02 Rozanolixizumab
        D12182 Rozanolixizumab (USAN/INN)
      L04AL03 Nipocalimab
        D11666 Nipocalimab (USAN)
    L04AX Other immunosuppressants
      L04AX01 Azathioprine [DG:DG00743]
        D00238 Azathioprine (JP19/USP/INN)
        D03033 Azathioprine sodium (USP)
      L04AX02 Thalidomide
        D00754 Thalidomide (JAN/USP/INN)
      L04AX03 Methotrexate [DG:DG00681]
        D00142 Methotrexate (JP19/USP/INN)
        D02115 Methotrexate sodium
      L04AX04 Lenalidomide [DG:DG00744]
        D04687 Lenalidomide (JAN/USAN/INN)
        D09813 Lenalidomide hydrate (JAN)
      L04AX05 Pirfenidone
        D01583 Pirfenidone (JAN/USAN/INN)
      L04AX06 Pomalidomide
        D08976 Pomalidomide (JAN/USAN/INN)
      L04AX07 Dimethyl fumarate
        D03846 Dimethyl fumarate (JAN/USAN)
      L04AX08 Darvadstrocel
        D11397 Darvadstrocel (INN)
      L04AX09 Diroximel fumarate
        D11154 Diroximel fumarate (JAN/USAN/INN)
      L04AX10 Tegomil fumarate
        D13167 Tegomil fumarate (INN)
      L04AX11 Monomethyl fumarate
        D11492 Monomethyl fumarate (USAN)

## M MUSCULO-SKELETAL SYSTEM
M01 ANTIINFLAMMATORY AND ANTIRHEUMATIC PRODUCTS
  M01A ANTIINFLAMMATORY AND ANTIRHEUMATIC PRODUCTS, NON-STEROIDS
    M01AA Butylpyrazolidines
      M01AA01 Phenylbutazone [DG:DG00745]
        D00510 Phenylbutazone (JP19/USP/INN)
        D08363 Phenylbutazone calcium
        D08364 Phenylbutazone sodium
      M01AA02 Mofebutazone
        D07262 Mofebutazone (INN)
      M01AA03 Oxyphenbutazone [DG:DG00746]
        D08324 Oxyphenbutazone (INN)
        D05319 Oxyphenbutazone hydrate
      M01AA05 Clofezone
        D07263 Clofezone (JAN/INN)
      M01AA06 Kebuzone
        D01567 Ketophenylbutazone (JAN)
    M01AB Acetic acid derivatives and related substances
      M01AB01 Indometacin [DG:DG00241]
        D00141 Indomethacin (USP)
        D01565 Indometacin farnesil (JAN)
        D02110 Indomethacin sodium (USP)
      M01AB02 Sulindac
        D00120 Sulindac (JP19/USP/INN)
      M01AB03 Tolmetin [DG:DG00747]
        D02355 Tolmetin (USAN/INN)
        D00158 Tolmetin sodium (JAN/USP)
      M01AB04 Zomepirac
        D06382 Zomepirac sodium (USAN)
      M01AB05 Diclofenac [DG:DG00441]
        D07816 Diclofenac (USAN/INN)
        D00903 Diclofenac potassium (USP)
        D00904 Diclofenac sodium (JP19/USP)
        D07817 Diclofenac diethylamine
        D07818 Diclofenac epolamine
        D07819 Diclofenac calcium
      M01AB06 Alclofenac
        D01252 Alclofenac (JAN/USP/INN)
      M01AB07 Bumadizone [DG:DG00748]
        D07264 Bumadizone (INN)
        D07549 Bumadizone calcium salt hemihydrate
      M01AB08 Etodolac
        D00315 Etodolac (JP19/USP/INN)
      M01AB09 Lonazolac [DG:DG00749]
        D07265 Lonazolac (INN)
        D08142 Lonazolac calcium salt
      M01AB10 Fentiazac
        D01975 Fentiazac (JAN/USAN/INN)
      M01AB11 Acemetacin
        D01582 Acemetacin (JP19/INN)
      M01AB12 Difenpiramide
        C17720 Difenpiramide
      M01AB13 Oxametacin
        D07266 Oxametacin (INN)
      M01AB14 Proglumetacin [DG:DG00750]
        D08427 Proglumetacin (INN)
        D01765 Proglumetacin maleate (JAN)
      M01AB15 Ketorolac [DG:DG00751]
        D08104 Ketorolac (INN)
        D00813 Ketorolac tromethamine (USP)
      M01AB16 Aceclofenac
        D01545 Aceclofenac (JAN/INN)
      M01AB17 Bufexamac
        D01271 Bufexamac (JAN/INN)
      M01AB51 Indometacin, combinations
      M01AB55 Diclofenac, combinations
        D11091 Diclofenac sodium and misoprostol
    M01AC Oxicams
      M01AC01 Piroxicam [DG:DG00752]
        D00127 Piroxicam (JP19/USP/INN)
        D05511 Piroxicam betadex (USAN)
        D05512 Piroxicam cinnamate (USAN)
        D05513 Piroxicam olamine (USAN)
      M01AC02 Tenoxicam
        D01767 Tenoxicam (JAN/USAN/INN)
      M01AC04 Droxicam
        D07267 Droxicam (INN)
      M01AC05 Lornoxicam
        D01866 Lornoxicam (JP19/USAN/INN)
      M01AC06 Meloxicam
        D00969 Meloxicam (JAN/USP/INN)
      M01AC56 Meloxicam, combinations
    M01AE Propionic acid derivatives
      M01AE01 Ibuprofen [DG:DG00245]
        D00126 Ibuprofen (JP19/USP/INN)
        D01122 Ibuprofen piconol (JP19/USAN)
        D04490 Ibuprofen aluminum (USAN)
        D06606 Ibuprofen lysine (USAN)
        D08058 Ibuprofen arginine salt
        D08059 Ibuprofen sodium
        D09760 Ibuprofen sodium (USAN)
        D12597 Ibuprofen trelamine (USAN)
        D12598 Ibuprofen trelamine hydrochloride (USAN)
      M01AE02 Naproxen [DG:DG00455]
        D00118 Naproxen (JP19/USP/INN)
        D00970 Naproxen sodium (USP)
        D10017 Naproxen etemesil (USAN)
      M01AE03 Ketoprofen [DG:DG00753]
        D00132 Ketoprofen (JP19/USP/INN)
        D08102 Ketoprofen lysine
        D08103 Ketoprofen sodium
      M01AE04 Fenoprofen [DG:DG00754]
        D02350 Fenoprofen (USAN/INN)
        D00968 Fenoprofen calcium (JAN/USP)
      M01AE05 Fenbufen
        D01344 Fenbufen (JP19/USAN/INN)
      M01AE06 Benoxaprofen
        D03080 Benoxaprofen (USAN/INN)
      M01AE07 Suprofen
        D00452 Suprofen (JAN/USP/INN)
      M01AE08 Pirprofen
        D05515 Pirprofen (USAN/INN)
      M01AE09 Flurbiprofen [DG:DG00755]
        D00330 Flurbiprofen (JP19/USP/INN)
        D01475 Flurbiprofen axetil (JAN)
        D02290 Flurbiprofen sodium (USP)
        D10254 Esflurbiprofen (JAN/USAN)
      M01AE10 Indoprofen
        D04530 Indoprofen (USAN/INN)
      M01AE11 Tiaprofenic acid
        D01325 Tiaprofenic acid (JAN/INN)
      M01AE12 Oxaprozin
        D00463 Oxaprozin (JP19/USP/INN)
      M01AE13 Ibuproxam
        D07268 Ibuproxam (INN)
      M01AE14 Dexibuprofen [DG:DG00756]
        D03715 Dexibuprofen (USAN/INN)
        D03718 Dexibuprofen lysine (USAN)
      M01AE15 Flunoxaprofen
        D07219 Flunoxaprofen (INN)
      M01AE16 Alminoprofen
        D01513 Alminoprofen (JP19/INN)
      M01AE17 Dexketoprofen
        D07269 Dexketoprofen (INN)
      M01AE18 Naproxcinod
        D09568 Naproxcinod (USAN/INN)
      M01AE19 Loxoprofen [DG:DG01251]
        D08149 Loxoprofen (INN)
        D01709 Loxoprofen sodium hydrate (JP19)
      M01AE20 Pelubiprofen
        D01865 Pelubiprofen (JAN/INN)
      M01AE51 Ibuprofen, combinations
        D11575 Ibuprofen and famotidine
      M01AE52 Naproxen and esomeprazole
        D11576 Naproxen and esomeprazole magnesium
      M01AE53 Ketoprofen, combinations
      M01AE56 Naproxen and misoprostol
      M01AE57 Naproxen and diphenhydramine
    M01AG Fenamates
      M01AG01 Mefenamic acid
        D00151 Mefenamic acid (JP19/USP/INN)
      M01AG02 Tolfenamic acid
        D01183 Tolfenamic acid (JAN/INN)
      M01AG03 Flufenamic acid [DG:DG00757]
        D01581 Flufenamic acid (JAN/USAN/INN)
        D01823 Ufenamate (JAN/INN)
        D03254 Flufenamate aluminum (JAN)
      M01AG04 Meclofenamic acid [DG:DG00758]
        D02341 Meclofenamic acid (USAN/INN)
        D00169 Meclofenamate sodium (USP)
        D08162 Meclofenamate sodium
    M01AH Coxibs
      M01AH01 Celecoxib
        D00567 Celecoxib (JP19/USP/INN)
      M01AH02 Rofecoxib
        D00568 Rofecoxib (JAN/USAN/INN)
      M01AH03 Valdecoxib
        D02709 Valdecoxib (USAN/INN)
      M01AH04 Parecoxib [DG:DG00759]
        D03716 Parecoxib (USAN/INN)
        D03717 Parecoxib sodium (USAN)
      M01AH05 Etoricoxib
        D03710 Etoricoxib (USAN/INN)
      M01AH06 Lumiracoxib
        D03714 Lumiracoxib (USAN/INN)
      M01AH07 Polmacoxib
        D10656 Polmacoxib (USAN/INN)
    M01AX Other antiinflammatory and antirheumatic agents, non-steroids
      M01AX01 Nabumetone
        D00425 Nabumetone (JP19/USP/INN)
      M01AX02 Niflumic acid
        D08275 Niflumic acid (INN)
      M01AX04 Azapropazone
        D02966 Apazone (USAN)
      M01AX05 Glucosamine [DG:DG00760]
        D04334 Glucosamine (USAN/INN)
        D08022 Glucosamine hydrochloride
        D08023 Glucosamine sulfate
      M01AX07 Benzydamine [DG:DG00014]
        D07516 Benzydamine (INN)
        D01410 Benzydamine hydrochloride (JAN/USAN)
        D07517 Benzydamine salicylate
      M01AX12 Glucosaminoglycan polysulfate
      M01AX13 Proquazone
        D05638 Proquazone (USAN/INN)
      M01AX14 Orgotein
        D05270 Orgotein (USAN/INN)
      M01AX17 Nimesulide
        D01049 Nimesulide (JAN/INN)
      M01AX18 Feprazone
        D01305 Feprazone (JAN/INN)
      M01AX21 Diacerein
        D07270 Diacerein (USAN/INN)
      M01AX22 Morniflumate
        D05078 Morniflumate (USAN)
      M01AX23 Tenidap [DG:DG00761]
        D06072 Tenidap (USAN/INN)
        D06073 Tenidap sodium (USAN)
      M01AX24 Oxaceprol
        D07215 Oxaceprol (INN)
      M01AX25 Chondroitin sulfate [DG:DG00762]
        C00607 Chondroitin sulfate
        D00080 Chondroitin sulfate A (JAN)
        D04078 Chondroitin sulfate sodium (JAN)
      M01AX26 Avocado and soyabean oil, unsaponifiables
      M01AX68 Feprazone, combinations
  M01B ANTIINFLAMMATORY/ANTIRHEUMATIC AGENTS IN COMBINATION
    M01BA Antiinflammatory/antirheumatic agents in combination with corticosteroids
      M01BA01 Phenylbutazone and corticosteroids
      M01BA02 Dipyrocetyl and corticosteroids
      M01BA03 Acetylsalicylic acid and corticosteroids
    M01BX Other antiinflammatory/antirheumatic agents in combination with other drugs
  M01C SPECIFIC ANTIRHEUMATIC AGENTS
    M01CA Quinolines
      M01CA03 Oxycinchophen
        D07271 Oxycinchophen (INN)
    M01CB Gold preparations
      M01CB01 Sodium aurothiomalate
        D00992 Gold sodium thiomalate (USP)
      M01CB02 Sodium aurotiosulfate
        D08521 Sodium aurothiosulfate (INN)
      M01CB03 Auranofin
        D00237 Auranofin (JP19/USAN/INN)
      M01CB04 Aurothioglucose
        D00991 Aurothioglucose (USP)
      M01CB05 Aurotioprol
        D07478 Aurotioprol
    M01CC Penicillamine and similar agents
      M01CC01 Penicillamine [DG:DG00763]
        D00496 Penicillamine (JAN/USP/INN)
        D08330 Penicillamine hydrochloride
      M01CC02 Bucillamine
        D01809 Bucillamine (JP19/INN)
    M01CX Other specific antirheumatic agents
M02 TOPICAL PRODUCTS FOR JOINT AND MUSCULAR PAIN
  M02A TOPICAL PRODUCTS FOR JOINT AND MUSCULAR PAIN
    M02AA Antiinflammatory preparations, non-steroids for topical use
      M02AA01 Phenylbutazone [DG:DG00745]
        D00510 Phenylbutazone (JP19/USP/INN)
        D08363 Phenylbutazone calcium
        D08364 Phenylbutazone sodium
      M02AA02 Mofebutazone
        D07262 Mofebutazone (INN)
      M02AA03 Clofezone
        D07263 Clofezone (JAN/INN)
      M02AA04 Oxyphenbutazone [DG:DG00746]
        D08324 Oxyphenbutazone (INN)
        D05319 Oxyphenbutazone hydrate
      M02AA05 Benzydamine [DG:DG00014]
        D07516 Benzydamine (INN)
        D01410 Benzydamine hydrochloride (JAN/USAN)
        D07517 Benzydamine salicylate
      M02AA06 Etofenamate
        D04102 Etofenamate (USAN/INN)
      M02AA07 Piroxicam [DG:DG00752]
        D00127 Piroxicam (JP19/USP/INN)
        D05511 Piroxicam betadex (USAN)
        D05512 Piroxicam cinnamate (USAN)
        D05513 Piroxicam olamine (USAN)
      M02AA08 Felbinac [DG:DG00764]
        D01675 Felbinac (JP19/USAN/INN)
        D01841 Felbinac ethyl (JAN)
      M02AA09 Bufexamac
        D01271 Bufexamac (JAN/INN)
      M02AA10 Ketoprofen [DG:DG00753]
        D00132 Ketoprofen (JP19/USP/INN)
        D08102 Ketoprofen lysine
        D08103 Ketoprofen sodium
      M02AA11 Bendazac [DG:DG00765]
        D01594 Bendazac (JAN/USAN/INN)
        D07503 Bendazac lysine (BAN)
      M02AA12 Naproxen [DG:DG00455]
        D00118 Naproxen (JP19/USP/INN)
        D00970 Naproxen sodium (USP)
        D10017 Naproxen etemesil (USAN)
      M02AA13 Ibuprofen [DG:DG00245]
        D00126 Ibuprofen (JP19/USP/INN)
        D01122 Ibuprofen piconol (JP19/USAN)
        D04490 Ibuprofen aluminum (USAN)
        D06606 Ibuprofen lysine (USAN)
        D08058 Ibuprofen arginine salt
        D08059 Ibuprofen sodium
        D09760 Ibuprofen sodium (USAN)
        D12597 Ibuprofen trelamine (USAN)
        D12598 Ibuprofen trelamine hydrochloride (USAN)
      M02AA14 Fentiazac
        D01975 Fentiazac (JAN/USAN/INN)
      M02AA15 Diclofenac [DG:DG00441]
        D07816 Diclofenac (USAN/INN)
        D00903 Diclofenac potassium (USP)
        D00904 Diclofenac sodium (JP19/USP)
        D07817 Diclofenac diethylamine
        D07818 Diclofenac epolamine
        D07819 Diclofenac calcium
      M02AA16 Feprazone
        D01305 Feprazone (JAN/INN)
      M02AA17 Niflumic acid
        D08275 Niflumic acid (INN)
      M02AA18 Meclofenamic acid [DG:DG00758]
        D02341 Meclofenamic acid (USAN/INN)
        D00169 Meclofenamate sodium (USP)
        D08162 Meclofenamate sodium
      M02AA19 Flurbiprofen [DG:DG00755]
        D00330 Flurbiprofen (JP19/USP/INN)
        D01475 Flurbiprofen axetil (JAN)
        D02290 Flurbiprofen sodium (USP)
        D10254 Esflurbiprofen (JAN/USAN)
      M02AA21 Tolmetin [DG:DG00747]
        D02355 Tolmetin (USAN/INN)
        D00158 Tolmetin sodium (JAN/USP)
      M02AA22 Suxibuzone
        D01289 Suxibuzone (JAN/INN)
      M02AA23 Indometacin [DG:DG00241]
        D00141 Indomethacin (USP)
        D01565 Indometacin farnesil (JAN)
        D02110 Indomethacin sodium (USP)
      M02AA24 Nifenazone
        D01437 Nifenazone (JAN/INN)
      M02AA25 Aceclofenac
        D01545 Aceclofenac (JAN/INN)
      M02AA26 Nimesulide
        D01049 Nimesulide (JAN/INN)
      M02AA27 Dexketoprofen
        D07269 Dexketoprofen (INN)
      M02AA28 Piketoprofen [DG:DG01250]
        D08374 Piketoprofen (INN)
        D08375 Piketoprofen hydrochloride
      M02AA29 Esflurbiprofen
        D10254 Esflurbiprofen (JAN/USAN)
      M02AA31 Loxoprofen [DG:DG01251]
        D08149 Loxoprofen (INN)
        D01709 Loxoprofen sodium hydrate (JP19)
    M02AB Capsaicin and similar agents
      M02AB01 Capsaicin
        D00250 Capsaicin (JAN/USP)
      M02AB02 Zucapsaicin
        D06388 Zucapsaicin (USAN/INN)
    M02AC Preparations with salicylic acid derivatives
    M02AX Other topical products for joint and muscular pain
      M02AX02 Tolazoline [DG:DG00281]
        D08614 Tolazoline (INN)
        D00997 Tolazoline hydrochloride (JAN/USP)
      M02AX03 Dimethyl sulfoxide
        D01043 Dimethyl sulfoxide (JAN/USP/INN)
      M02AX05 Idrocilamide
        D08063 Idrocilamide (INN)
      M02AX06 Tolperisone [DG:DG00766]
        D08617 Tolperisone (INN)
        D01507 Tolperisone hydrochloride (JP19)
      M02AX10 Various
M03 MUSCLE RELAXANTS
  M03A MUSCLE RELAXANTS, PERIPHERALLY ACTING AGENTS
    M03AA Curare alkaloids [DG:DG01740]
      M03AA01 Alcuronium
        D01215 Alcuronium chloride (JAN/USAN/INN)
      M03AA02 Tubocurarine [DG:DG00767]
        C07547 Tubocurarine
        D02207 Tubocurarine chloride (USP)
        D08655 Tubocurarine chloride (INN)
      M03AA04 Dimethyltubocurarine
        D07272 Dimethyltubocurarine (BAN)
    M03AB Choline derivatives
      M03AB01 Suxamethonium [DG:DG00768]
        C07546 Succinylcholine
        D00766 Succinylcholine chloride (USP)
        D02275 Suxamethonium chloride hydrate (JP19)
    M03AC Other quaternary ammonium compounds
      M03AC01 Pancuronium [DG:DG00769]
        C07551 Pancuronium
        D00492 Pancuronium bromide (JP19/USP/INN)
      M03AC02 Gallamine
        D02292 Gallamine triethiodide (USP)
      M03AC03 Vecuronium [DG:DG00770]
        C07553 Vecuronium
        D00767 Vecuronium bromide (JAN/USP/INN)
      M03AC04 Atracurium [DG:DG00771]
        C07548 Atracurium
        D00758 Atracurium besylate (USP)
      M03AC05 Hexafluronium
        D04435 Hexafluorenium bromide (USAN)
      M03AC06 Pipecuronium bromide
        D00764 Pipecuronium bromide (JAN/USAN/INN)
      M03AC07 Doxacurium chloride
        D00760 Doxacurium chloride (USAN/INN)
      M03AC08 Fazadinium bromide
        D07273 Fazadinium bromide (INN)
      M03AC09 Rocuronium bromide
        D00765 Rocuronium bromide (JAN/USP/INN)
      M03AC10 Mivacurium chloride
        D00763 Mivacurium chloride (USAN/INN)
      M03AC11 Cisatracurium
        D00759 Cisatracurium besylate (USP)
    M03AX Other muscle relaxants, peripherally acting agents
      M03AX01 Botulinum toxin [DG:DG00772]
        D00783 Botulinum toxin type A (JAN)
        D02735 RimabotulinumtoxinB (USAN)
        D08957 OnabotulinumtoxinA (USAN)
        D09764 AbobotulinumtoxinA (USAN)
        D10012 Incobotulinumtoxin A (JAN/USAN)
        D10921 DaxibotulinumtoxinA (USAN)
        D10949 LetibotulinumtoxinA (USAN)
        D10961 NivobotulinumtoxinA (USAN)
        D11405 PrabotulinumtoxinA (USAN)
        D13185 TrenibotulinumtoxinE (JAN/USAN)
  M03B MUSCLE RELAXANTS, CENTRALLY ACTING AGENTS
    M03BA Carbamic acid esters
      M03BA01 Phenprobamate
        D01824 Phenprobamate (JAN/INN)
      M03BA02 Carisoprodol
        D00768 Carisoprodol (JAN/USP/INN)
      M03BA03 Methocarbamol
        D00402 Methocarbamol (JAN/USP/INN)
      M03BA04 Styramate
        D07274 Styramate (INN)
      M03BA05 Febarbamate
        D07275 Febarbamate (INN)
      M03BA51 Phenprobamate, combinations excl. psycholeptics
      M03BA52 Carisoprodol, combinations excl. psycholeptics
      M03BA53 Methocarbamol, combinations excl. psycholeptics
      M03BA71 Phenprobamate, combinations with psycholeptics
      M03BA72 Carisoprodol, combinations with psycholeptics
      M03BA73 Methocarbamol, combinations with psycholeptics
    M03BB Oxazol, thiazine, and triazine derivatives
      M03BB02 Chlormezanone
        D00268 Chlormezanone (JAN/INN)
      M03BB03 Chlorzoxazone
        D00771 Chlorzoxazone (JAN/USP/INN)
      M03BB52 Chlormezanone, combinations excl. psycholeptics
      M03BB53 Chlorzoxazone, combinations excl. psycholeptics
      M03BB72 Chlormezanone, combinations with psycholeptics
      M03BB73 Chlorzoxazone, combinations with psycholeptics
    M03BC Ethers, chemically close to antihistamines
      M03BC01 Orphenadrine (citrate)
        D00774 Orphenadrine citrate (USP)
      M03BC51 Orphenadrine, combinations
    M03BX Other centrally acting agents
      M03BX01 Baclofen
        D00241 Baclofen (JP19/USP/INN)
      M03BX02 Tizanidine [DG:DG00773]
        D08611 Tizanidine (INN)
        D00776 Tizanidine hydrochloride (JP19/USP)
      M03BX03 Pridinol [DG:DG00774]
        D08418 Pridinol (INN)
        D02064 Pridinol mesilate (JAN)
        D08419 Pridinol hydrochloride
      M03BX04 Tolperisone [DG:DG00766]
        D08617 Tolperisone (INN)
        D01507 Tolperisone hydrochloride (JP19)
      M03BX05 Thiocolchicoside
        D07276 Thiocolchicoside (INN)
      M03BX06 Mephenesin
        D02595 Mephenesin (INN)
      M03BX07 Tetrazepam
        D07277 Tetrazepam (INN)
      M03BX08 Cyclobenzaprine [DG:DG00775]
        D07758 Cyclobenzaprine (INN)
        D00772 Cyclobenzaprine hydrochloride (USP)
      M03BX09 Eperisone [DG:DG00776]
        D07898 Eperisone (INN)
        D01671 Eperisone hydrochloride (JP19)
      M03BX30 Fenyramidol [DG:DG00777]
        D07953 Fenyramidol (INN)
        D00755 Phenyramidol hydrochloride (USAN)
      M03BX53 Pridinol, combinations
      M03BX55 Thiocolchicoside, combinations
  M03C MUSCLE RELAXANTS, DIRECTLY ACTING AGENTS
    M03CA Dantrolene and derivatives
      M03CA01 Dantrolene [DG:DG00778]
        D02347 Dantrolene (USAN/INN)
        D02274 Dantrolene sodium (USP)
M04 ANTIGOUT PREPARATIONS
  M04A ANTIGOUT PREPARATIONS
    M04AA Preparations inhibiting uric acid production
      M04AA01 Allopurinol [DG:DG00779]
        D00224 Allopurinol (JP19/USP/INN)
        D07564 Allopurinol sodium
      M04AA02 Tisopurine
        D07278 Tisopurine (INN)
      M04AA03 Febuxostat [DG:DG02878]
        D01206 Febuxostat (JP19/USAN/INN)
        D11081 Febuxostat hydrate (JAN)
      M04AA51 Allopurinol, combinations
        D11175 Lesinurad and allopurinol
    M04AB Preparations increasing uric acid excretion
      M04AB01 Probenecid
        D00475 Probenecid (JP19/USP/INN)
      M04AB02 Sulfinpyrazone
        D00449 Sulfinpyrazone (JAN/USP/INN)
      M04AB03 Benzbromarone
        D01056 Benzbromarone (JP19/USAN/INN)
      M04AB04 Isobromindione
        D07279 Isobromindione (INN)
      M04AB05 Lesinurad [DG:DG01388]
        D09921 Lesinurad (USAN/INN)
        D09922 Lesinurad sodium (USAN)
      M04AB06 Dotinurad
        D11071 Dotinurad (JAN/INN)
    M04AC Preparations with no effect on uric acid metabolism
      M04AC01 Colchicine
        D00570 Colchicine (JP19/USP)
      M04AC02 Cinchophen
        D07280 Cinchophen (BAN)
      M04AC51 Colchicine and probenecid
        D11574 Probenecid and colchicine
    M04AX Other antigout preparations
      M04AX01 Urate oxidase
      M04AX02 Pegloticase
        D09316 Pegloticase (USAN/INN)
M05 DRUGS FOR TREATMENT OF BONE DISEASES
  M05B DRUGS AFFECTING BONE STRUCTURE AND MINERALIZATION
    M05BA Bisphosphonates [DG:DG01600]
      M05BA01 Etidronic acid [DG:DG00780]
        D02373 Etidronic acid (USAN/INN)
        D00314 Etidronate disodium (JP19/USP)
      M05BA02 Clodronic acid [DG:DG00781]
        D03545 Clodronic acid (USAN/INN)
        D03544 Clodronate disodium (USAN)
        D07720 Clodronic acid disodium salt
      M05BA03 Pamidronic acid [DG:DG00782]
        D07281 Pamidronic acid (INN)
        D00941 Pamidronate disodium (USP)
      M05BA04 Alendronic acid [DG:DG00783]
        D07119 Alendronic acid (INN)
        D00939 Alendronate sodium (USP)
      M05BA05 Tiludronic acid [DG:DG00784]
        D08599 Tiludronic acid (INN)
        D02285 Tiludronate disodium (USAN)
      M05BA06 Ibandronic acid [DG:DG00785]
        D08056 Ibandronic acid (INN)
        D04486 Ibandronate sodium (USAN)
      M05BA07 Risedronic acid [DG:DG00786]
        D08484 Risedronic acid (INN)
        D00942 Risedronate sodium (USP)
        D03234 Sodium risedronate hydrate (JP19)
        D11570 Risedronate sodium monohydrate
      M05BA08 Zoledronic acid [DG:DG00787]
        D08689 Zoledronic acid (INN)
        D01968 Zoledronic acid (USAN)
        D06378 Zoledronate disodium (USAN)
        D06379 Zoledronate trisodium (USAN)
        D10515 Zoledronic acid hemipentahydrate (JAN)
    M05BB Bisphosphonates, combinations
      M05BB01 Etidronic acid and calcium, sequential
      M05BB02 Risedronic acid and calcium, sequential
      M05BB03 Alendronic acid and colecalciferol
        D10841 Alendronic acid and colecalciferol
      M05BB04 Risedronic acid, calcium and colecalciferol, sequential
      M05BB05 Alendronic acid, calcium and colecalciferol, sequential
      M05BB06 Alendronic acid and alfacalcidol, sequential
      M05BB07 Risedronic acid and colecalciferol
      M05BB08 Zoledronic acid, calcium and colecalciferol, sequential
      M05BB09 Ibandronic acid and colecalciferol
    M05BC Bone morphogenetic proteins
      M05BC01 Dibotermin alfa
        D03779 Dibotermin alfa (USAN/INN)
      M05BC02 Eptotermin alfa
        D07437 Eptotermin alfa (INN)
    M05BX Other drugs affecting bone structure and mineralization
      M05BX01 Ipriflavone
        D01338 Ipriflavone (JP19/INN)
      M05BX02 Aluminium chlorohydrate [DG:DG00431]
        D02852 Aluminum chlorohydrate (USP)
        D02856 Aluminum dichlorohydrate (USP)
        D02863 Aluminum sesquichlorohydrate (USP)
      M05BX03 Strontium ranelate
        D08468 Strontium ranelate
      M05BX04 Denosumab
        D03684 Denosumab (USAN)
      M05BX05 Burosumab
        D10913 Burosumab (USAN/INN)
      M05BX06 Romosozumab
        D10156 Romosozumab (USAN)
      M05BX07 Vosoritide
        D11190 Vosoritide (USAN/INN)
      M05BX08 Menatetrenone
        D00100 Menatetrenone (JP19/INN)
      M05BX53 Strontium ranelate and colecalciferol
M09 OTHER DRUGS FOR DISORDERS OF THE MUSCULO-SKELETAL SYSTEM
  M09A OTHER DRUGS FOR DISORDERS OF THE MUSCULO-SKELETAL SYSTEM
    M09AA Quinine and derivatives
      M09AA01 Hydroquinine [DG:DG00788]
        D08267 Hydroquinine
        D08265 Hydroquinine hydrobromide
      M09AA72 Quinine, combinations with psycholeptics
    M09AB Enzymes
      M09AB01 Chymopapain
        D03483 Chymopapain (USAN/INN)
      M09AB02 Collagenase clostridium histolyticum
        D09596 Collagenase clostridium histolyticum (USAN)
      M09AB03 Bromelains
        D03162 Bromelains (USAN/INN)
        D12495 Anacaulase
      M09AB52 Trypsin, combinations
    M09AX Other drugs for disorders of the musculo-skeletal system
      M09AX01 Hyaluronic acid [DG:DG00380]
        D08043 Hyaluronic acid (BAN)
        D03354 Hyaluronate sodium (USAN)
      M09AX02 Chondrocytes, autologous
      M09AX03 Ataluren
        D09323 Ataluren (JAN/USAN/INN)
      M09AX04 Drisapersen [DG:DG01887]
        D10114 Drisapersen (USAN)
        D10115 Drisapersen sodium (JAN/USAN)
      M09AX05 Aceneuramic acid [DG:DG02580]
        D11016 Aceneuramic acid (JAN/USAN)
        D09855 Sodium aceneuramate (JAN)
      M09AX06 Eteplirsen
        D09900 Eteplirsen (USAN/INN)
      M09AX07 Nusinersen [DG:DG02002]
        D10881 Nusinersen (USAN/INN)
        D10791 Nusinersen sodium (JAN)
      M09AX08 Golodirsen
        D11707 Golodirsen (USAN/INN)
      M09AX09 Onasemnogene abeparvovec
        D11559 Onasemnogene abeparvovec (USAN/INN)
      M09AX10 Risdiplam
        D11406 Risdiplam (JAN/USAN/INN)
      M09AX11 Palovarotene
        D09365 Palovarotene (JAN/USAN/INN)
      M09AX12 Viltolarsen
        D11528 Viltolarsen (JAN/USAN)
      M09AX13 Casimersen
        D11988 Casimersen (USAN/INN)
      M09AX14 Givinostat [DG:DG03284]
        D12742 Givinostat (USAN/INN)
        D12743 Givinostat hydrochloride (USAN)
      M09AX15 Delandistrogene moxeparvovec
        D12633 Delandistrogene moxeparvovec (USAN/INN)
      M09AX16 Apitegromab
        D11797 Apitegromab (USAN)

## N NERVOUS SYSTEM
N01 ANESTHETICS
  N01A ANESTHETICS, GENERAL
    N01AA Ethers
      N01AA01 Diethyl ether
        D01772 Ether (JP19/USP)
      N01AA02 Vinyl ether
        C17721 Vinyl ether
    N01AB Halogenated hydrocarbons
      N01AB01 Halothane
        D00542 Halothane (JP19/USP/INN)
      N01AB02 Chloroform
        C13827 Chloroform
      N01AB04 Enflurane
        D00543 Enflurane (JP19/USP/INN)
      N01AB05 Trichloroethylene
        C06790 Trichloroethene
      N01AB06 Isoflurane
        D00545 Isoflurane (JP19/USP/INN)
      N01AB07 Desflurane
        D00546 Desflurane (JAN/USP/INN)
      N01AB08 Sevoflurane
        D00547 Sevoflurane (JP19/USAN/INN)
    N01AF Barbiturates, plain
      N01AF01 Methohexital [DG:DG00789]
        D04985 Methohexital (USP/INN)
        D00712 Methohexital sodium (USP)
      N01AF02 Hexobarbital
        D01071 Hexobarbital (JAN/INN)
      N01AF03 Thiopental [DG:DG00790]
        C07521 Thiopental
        D00714 Thiopental sodium (JP19/USP/INN)
    N01AG Barbiturates in combination with other drugs
      N01AG01 Narcobarbital
        C17722 Narcobarbital
    N01AH Opioid anesthetics
      N01AH01 Fentanyl [DG:DG00791]
        D00320 Fentanyl (JAN/USP/INN)
        D01399 Fentanyl citrate (JP19/USP)
        D10811 Fentanyl hydrochloride (JAN)
      N01AH02 Alfentanil [DG:DG00792]
        D07122 Alfentanil (INN)
        D00835 Alfentanil hydrochloride (USP)
      N01AH03 Sufentanil [DG:DG00793]
        D05938 Sufentanil (USAN/INN)
        D00845 Sufentanil citrate (USP)
      N01AH04 Phenoperidine
        D02611 Phenoperidine (INN)
      N01AH05 Anileridine [DG:DG00794]
        D02941 Anileridine (USP/INN)
        D02942 Anileridine hydrochloride (USP)
      N01AH06 Remifentanil [DG:DG00795]
        D08473 Remifentanil (INN)
        D01177 Remifentanil hydrochloride (JAN/USAN)
      N01AH51 Fentanyl, combinations
        D03852 Droperidol and fentanyl citrate
    N01AX Other general anesthetics
      N01AX03 Ketamine [DG:DG00796]
        D08098 Ketamine (INN)
        D00711 Ketamine hydrochloride (JP19/USP)
      N01AX04 Propanidid
        D05626 Propanidid (USAN/INN)
      N01AX05 Alfaxalone
        D07282 Alfaxalone (INN)
      N01AX07 Etomidate
        D00548 Etomidate (USP/INN)
      N01AX10 Propofol [DG:DG00797]
        D00549 Propofol (JAN/USP/INN)
        D04257 Fospropofol disodium (USAN)
      N01AX11 Sodium oxybate
        D05866 Sodium oxybate (USAN)
      N01AX13 Nitrous oxide
        D00102 Nitrous oxide (JP19/USP)
      N01AX14 Esketamine [DG:DG01829]
        D07283 Esketamine (USAN/INN)
        D10627 Esketamine hydrochloride (JAN/USAN)
      N01AX15 Xenon [DG:DG00799]
        D01901 Xenon (JAN)
      N01AX63 Nitrous oxide, combinations
        D03841 Nitrous oxide and oxygen
  N01B ANESTHETICS, LOCAL
    N01BA Esters of aminobenzoic acid
      N01BA01 Metabutethamine
        C17723 Metabutethamine
      N01BA02 Procaine [DG:DG00298]
        D08422 Procaine (INN)
        D00740 Procaine hydrochloride (JP19/USP)
      N01BA03 Tetracaine [DG:DG00296]
        D00551 Tetracaine (USP/INN)
        D00741 Tetracaine hydrochloride (JP19/USP)
      N01BA04 Chloroprocaine [DG:DG00800]
        D07678 Chloroprocaine (INN)
        D00732 Chloroprocaine hydrochloride (USP)
      N01BA05 Benzocaine
        D00552 Benzocaine (USP/INN)
      N01BA52 Procaine, combinations
      N01BA53 Tetracaine, combinations
        D04816 Ethyl aminobenzoate, tetracaine hydrochloride, dibucaine hydrochloride and homosulfamine
    N01BB Amides
      N01BB01 Bupivacaine [DG:DG00801]
        D07552 Bupivacaine (USAN/INN)
        D01450 Bupivacaine hydrochloride (USP)
      N01BB02 Lidocaine [DG:DG00196]
        D00358 Lidocaine (JP19/USP/INN)
        D02086 Lidocaine hydrochloride (JAN/USP)
        D08127 Lidocaine hydrochloride monohydrate
      N01BB03 Mepivacaine [DG:DG00802]
        D08181 Mepivacaine (INN)
        D00738 Mepivacaine hydrochloride (JP19/USP)
      N01BB04 Prilocaine [DG:DG00803]
        D00553 Prilocaine (USP/INN)
        D01243 Prilocaine hydrochloride (USP)
      N01BB05 Butanilicaine
        D07284 Butanilicaine (INN)
      N01BB06 Cinchocaine [DG:DG00297]
        D00733 Dibucaine (USP)
        D02220 Dibucaine hydrochloride (JP19/USP)
      N01BB07 Etidocaine [DG:DG00804]
        D04095 Etidocaine (USAN/INN)
        D00737 Etidocaine hydrochloride
      N01BB08 Articaine [DG:DG00805]
        D07468 Articaine (INN)
        D02991 Articaine hydrochloride (JAN/USP)
      N01BB09 Ropivacaine [DG:DG00806]
        D08490 Ropivacaine (INN)
        D04048 Ropivacaine hydrochloride (USP)
      N01BB10 Levobupivacaine [DG:DG00807]
        D08116 Levobupivacaine (INN)
        D01287 Levobupivacaine hydrochloride (JAN/USAN)
      N01BB20 Combinations
      N01BB51 Bupivacaine, combinations
      N01BB52 Lidocaine, combinations
        D02740 Lidocaine and prilocaine
      N01BB53 Mepivacaine, combinations
      N01BB54 Prilocaine, combinations
        D02740 Lidocaine and prilocaine
      N01BB57 Etidocaine, combinations
      N01BB58 Articaine, combinations
        D11290 Articaine hydrochloride and epinephrine
      N01BB59 Bupivacaine and meloxicam
        D12270 Bupivacaine and meloxicam
    N01BC Esters of benzoic acid
      N01BC01 Cocaine [DG:DG00808]
        D00110 Cocaine (USP)
        D02182 Cocaine hydrochloride (JP19/USP)
    N01BX Other local anesthetics
      N01BX01 Ethyl chloride
        D04088 Ethyl chloride (USP)
      N01BX02 Dyclonine [DG:DG00809]
        D07881 Dyclonine (INN)
        D00735 Dyclonine hydrochloride (USP)
      N01BX03 Phenol [DG:DG00301]
        D00033 Phenol (JP19/USP)
        D06534 Phenolated water (JP19)
      N01BX04 Capsaicin
        D00250 Capsaicin (JAN/USP)
N02 ANALGESICS
  N02A OPIOIDS
    N02AA Natural opium alkaloids
      N02AA01 Morphine [DG:DG00810]
        D08233 Morphine (BAN)
        D00842 Morphine sulfate (USP)
        D02271 Morphine hydrochloride hydrate (JP19)
        D08234 Morphine tartrate
      N02AA02 Opium [DG:DG00091]
        D03444 Opium (USP)
        D06499 Opium tincture (JP19)
      N02AA03 Hydromorphone [DG:DG00811]
        D08047 Hydromorphone (INN)
        D00839 Hydromorphone hydrochloride (JAN/USP)
      N02AA04 Nicomorphine [DG:DG00812]
        D07285 Nicomorphine (INN)
        D08273 Nicomorphine hydrochloride
      N02AA05 Oxycodone [DG:DG00813]
        D05312 Oxycodone (USAN/INN)
        D00847 Oxycodone hydrochloride (USP)
        D02175 Compound oxycodone (JP19)
        D03783 Oxycodone terephthalate (USP)
        D05462 Oxycodone hydrochloride hydrate (JP19)
      N02AA08 Dihydrocodeine [DG:DG00814]
        D07831 Dihydrocodeine (INN)
        D01481 Dihydrocodeine phosphate (JP19)
        D03825 Dihydrocodeine bitartrate (USP)
        D07832 Dihydrocodeine thiocyanate
      N02AA10 Papaveretum
        D07435 Papaveretum (BAN)
      N02AA11 Oxymorphone [DG:DG01343]
        D08323 Oxymorphone (INN)
        D00844 Oxymorphone hydrochloride (USP)
      N02AA51 Morphine, combinations
      N02AA53 Hydromorphone and naloxone
      N02AA55 Oxycodone and naloxone
      N02AA56 Oxycodone and naltrexone
      N02AA58 Dihydrocodeine, combinations
        D08695 dl-Methylephedrine hydrochloride, dihydrocodeine phosphate, diprophylline, diphenhydramine salicylate, acetaminophen and bromovalerylurea
      N02AA59 Codeine, combinations excl. psycholeptics
      N02AA79 Codeine, combinations with psycholeptics
    N02AB Phenylpiperidine derivatives
      N02AB01 Ketobemidone [DG:DG00815]
        D08100 Ketobemidone (INN)
        D08101 Ketobemidone hydrochloride
      N02AB02 Pethidine [DG:DG00816]
        D08343 Pethidine (INN)
        D01383 Meperidine hydrochloride (USP)
      N02AB03 Fentanyl [DG:DG00791]
        D00320 Fentanyl (JAN/USP/INN)
        D01399 Fentanyl citrate (JP19/USP)
        D10811 Fentanyl hydrochloride (JAN)
      N02AB52 Pethidine, combinations excl. psycholeptics
        D03855 Pethidine hydrochloride and levallorphan tartrate
      N02AB72 Pethidine, combinations with psycholeptics
    N02AC Diphenylpropylamine derivatives
      N02AC01 Dextromoramide [DG:DG00817]
        D07287 Dextromoramide (BAN)
        D07808 Dextromoramide tartrate
      N02AC03 Piritramide
        D07288 Piritramide (INN)
      N02AC04 Dextropropoxyphene [DG:DG00818]
        D07809 Dextropropoxyphene (INN)
        D00482 Propoxyphene hydrochloride (USAN)
        D05632 Propoxyphene napsylate (USAN)
      N02AC05 Bezitramide
        D07289 Bezitramide (INN)
      N02AC52 Methadone, combinations excl. psycholeptics
      N02AC54 Dextropropoxyphene, combinations excl. psycholeptics
      N02AC74 Dextropropoxyphene, combinations with psycholeptics
    N02AD Benzomorphan derivatives
      N02AD01 Pentazocine [DG:DG00819]
        D00498 Pentazocine (JP19/USP/INN)
        D02111 Pentazocine lactate (USP)
        D02227 Pentazocine hydrochloride (JAN/USP)
      N02AD02 Phenazocine
        C11790 Phenazocine
      N02AD51 Pentazocine and naloxone
        D12492 Naloxone hydrochloride and pentazocine hydrochloride
    N02AE Oripavine derivatives
      N02AE01 Buprenorphine [DG:DG00820]
        D07132 Buprenorphine (JAN/INN)
        D00836 Buprenorphine hydrochloride (JP19/USP)
    N02AF Morphinan derivatives
      N02AF01 Butorphanol [DG:DG00821]
        D03197 Butorphanol (USAN/INN)
        D00837 Butorphanol tartrate (JAN/USP)
      N02AF02 Nalbuphine [DG:DG00822]
        D08246 Nalbuphine (INN)
        D00843 Nalbuphine hydrochloride (USAN)
    N02AG Opioids in combination with antispasmodics
      N02AG01 Morphine and antispasmodics
        D03876 Morphine and atropine (JP19)
      N02AG02 Ketobemidone and antispasmodics
      N02AG03 Pethidine and antispasmodics
      N02AG04 Hydromorphone and antispasmodics
    N02AJ Opioids in combination with non-opioid analgesics
      N02AJ01 Dihydrocodeine and paracetamol
      N02AJ02 Dihydrocodeine and acetylsalicylic acid
      N02AJ03 Dihydrocodeine and other non-opioid analgesics
      N02AJ06 Codeine and paracetamol
        D02146 Acetaminophen and codeine phosphate
      N02AJ07 Codeine and acetylsalicylic acid
        D02079 Codein phosphate and aspirin
      N02AJ08 Codeine and ibuprofen
      N02AJ09 Codeine and other non-opioid analgesics
      N02AJ13 Tramadol and paracetamol
        D09999 Tramadol hydrochloride and acetaminophen
      N02AJ14 Tramadol and dexketoprofen
      N02AJ15 Tramadol and other non-opioid analgesics
      N02AJ16 Tramadol and celecoxib
        D12491 Celecoxib and tramadol hydrochloride
      N02AJ17 Oxycodone and paracetamol
      N02AJ18 Oxycodone and acetylsalicylic acid
        D11176 Oxycodone hydrochloride and aspirin
        D02154 Aspirin, oxycodone hydrochloride and oxycodone terephthalate
      N02AJ19 Oxycodone and ibuprofen
        D11573 Oxycodone and ibuprofen
      N02AJ22 Hydrocodone and paracetamol
        D00846 Hydrocodone bitartrate and acetaminophen
      N02AJ23 Hydrocodone and ibuprofen
        D02152 Hydrocodone bitartrate and ibuprofen
    N02AX Other opioids
      N02AX01 Tilidine [DG:DG00823]
        D08597 Tilidine (INN)
        D06147 Tilidine hydrochloride (USAN)
      N02AX02 Tramadol [DG:DG00824]
        D08623 Tramadol (INN)
        D01355 Tramadol hydrochloride (JP19/USP)
      N02AX03 Dezocine
        D00838 Dezocine (USAN)
      N02AX05 Meptazinol [DG:DG00825]
        D08182 Meptazinol (INN)
        D04924 Meptazinol hydrochloride (USAN)
      N02AX06 Tapentadol [DG:DG00826]
        D06007 Tapentadol (USAN/INN)
        D10199 Tapentadol hydrochloride (JAN)
      N02AX07 Oliceridine
        D11214 Oliceridine (USAN/INN)
      N02AX51 Tilidine and naloxone
  N02B OTHER ANALGESICS AND ANTIPYRETICS
    N02BA Salicylic acid and derivatives
      N02BA01 Acetylsalicylic acid [DG:DG00015]
        D00109 Aspirin (JP19/USP)
        D05181 Aspirin aluminum (JP19)
        D07579 Aspirin calcium salt
        D07580 Aspirin DL-lysine (JAN)
        D07581 Aspirin magnesium salt
        D07582 Aspirin sodium
        D12595 Aspirin trelamine (USAN)
        D12596 Aspirin trelamine hydrochloride (USAN)
      N02BA02 Aloxiprin
        D07421 Aloxiprin (INN)
      N02BA03 Choline salicylate
        D00810 Choline salicylate (JAN/USAN/INN)
      N02BA04 Sodium salicylate
        D00566 Sodium salicylate (JP19/USP)
      N02BA05 Salicylamide
        D01811 Salicylamide (JAN/USP/INN)
      N02BA06 Salsalate
        D00428 Salsalate (USP/INN)
      N02BA07 Ethenzamide
        D01466 Ethenzamide (JP19/INN)
      N02BA08 Morpholine salicylate
      N02BA09 Dipyrocetyl
        D07290 Dipyrocetyl (INN)
      N02BA10 Benorilate
        D07291 Benorilate (INN)
      N02BA11 Diflunisal
        D00130 Diflunisal (JAN/USP/INN)
      N02BA12 Potassium salicylate
      N02BA14 Guacetisal
        D07292 Guacetisal (INN)
      N02BA15 Carbasalate calcium
        D03385 Carbaspirin calcium (USAN)
      N02BA16 Imidazole salicylate
        D07293 Imidazole salicylate (INN)
